Reaction: UDP (MNXM1102128) + 1-(beta-D-Galactosyl)-2-(2-hydroxyacyl)sphingosine (MNXM730724) = UDP-alpha-D-galactose (MNXM1104754) + 2-(2-Hydroxyacyl)sphingosine (MNXM729916)
Not balanced or not checked.
Compounds:
- UDP (MNXM1102128; chebi:58223), C9H11N2O12P2, charge -3, SMILES O=C1C=CN([C@@H]2O[C@H](COP(=O)([O-])OP(=O)([O-])[O-])[C@@H](O)[C@H]2O)C(=O)N1
- 1-(beta-D-Galactosyl)-2-(2-hydroxyacyl)sphingosine (MNXM730724; seedM:cpd02866), C26H48NO9*, charge 0, SMILES [*]C(O)C(=O)NC(CO[C@@H]1O[C@H](CO)[C@H](O)[C@H](O)[C@H]1O)C(O)/C=C/CCCCCCCCCCCCC
- UDP-alpha-D-galactose (MNXM1104754; chebi:66914), C15H22N2O17P2, charge -2, SMILES O=C1C=CN([C@@H]2O[C@H](COP(=O)([O-])OP(=O)([O-])O[C@H]3O[C@H](CO)[C@H](O)[C@H](O)[C@H]3O)[C@@H](O)[C@H]2O)C(=O)N1
- 2-(2-Hydroxyacyl)sphingosine (MNXM729916; keggC:C03823), C20H38NO4*, charge 0, SMILES [*]C(O)C(=O)NC(CO)C(O)/C=C/CCCCCCCCCCCCC

The same reaction in each source database:
- ModelSEED: UDP-galactose + 2-(2-Hydroxyacyl)sphingosine = UDP + 1-(beta-D-Galactosyl)-2-(2-hydroxyacyl)sphingosine

Names: UDPgalactose:2-(2-hydroxyacyl)sphingosine 1-beta-D-galactosyl transferase; R04322; UDP-alpha-D-galactose:2-(2-hydroxyacyl)sphingosine 1-beta-D-galactosyltransferase; UDPgalactose:2-(2-hydroxyacyl)sphingosine 1-beta-D-galactosyl
EC numbers: 2.4.1.45 (Transferred entry: 2.4.1.47)
Source identifiers: ModelSEED rxn06653
MetaNetX MNXR148662
